Pathway figure: Network modeling
Paper: Phosphoproteomic analysis of Her2/neu signaling and inhibition. Ron Bose, et al. Proc Natl Acad Sci U S A. 2006 Jun 27;103(26):9773-9778. PMC1502529, F6
Possible Homo sapiens genes, matched automatically to the figure's text: ERBB2, EGFR, PLCG1, GRB2, SHC1, STAM, CBL, PTPN11, FYN, VAV2, PXN, PTK2, AXL, JUP, HGS, PIK3R1, PIK3R2, GSN, EPS15, PDCD6, CBLB, GIT2

Caption: Network modeling. (A) A focused view of a module of the EGFR/ErbB signaling pathway linking two proteins identified in this study, Pdcd6 and Pabpc1. Gene symbols used are from HPRD. Yellow and purple boxes represent known and previously unrecognized Her2 signaling proteins identified in this study, respectively. White boxes represent connecting proteins not identified by MS but known to be involved in EGFR signaling. (B) Bayesian network model showing a directed graph of influence on protein phosphorylation. Blue hexagons, tan ovals, and white ovals represent ErbB receptor tyrosine kinases, other protein kinases, and other proteins, respectively. Edges in green, yellow, and red are conserved in >400, >300, and >200 of the 500 highest scoring networks, respectively. Based on the underlying assumptions of Bayesian networks, loops are not permitted, and red edges represent alternate routes taken by the simulation on different runs.
